Pathway figure: Leaf (a) and root (b) metabolites involved in the primary pathways in of Triticeae and its wild relatives under the drought stress
Paper: Comparative metabolite profiling of drought stress in roots and leaves of seven Triticeae species. Naimat Ullah, et al. BMC Genomics. 2017;18:969. PMC5731210, F4

Caption: Leaf (a) and root (b) metabolites involved in the primary pathways in of Triticeae and its wild relatives under the drought stress. The significant (P < 0.05) and highly significant (P < 0.01) up-regulated metabolites were indicated in red and blue circles, respectively. Biochemical pathway for succinate (c) and trehelose synthesis (d)
